MNXR133832: reaction in the MetaNetX namespace

Reaction: dTTP + H2O = 5-methyl-UDP + phosphate
Not balanced or not checked.
EC numbers: 3.1.3.2 (acid phosphatase); 3.6.1.15 (nucleoside-triphosphate phosphatase)

The same reaction in each source database:
- SABIO-RK 9599: H2O + dTTP = Phosphate + TDP
